fumonisin B2
Homo sapiens, Comparative Toxicogenomics Database, MeSH C056934

Fumonisin B2 results in decreased activity of protein:
- PPARG (PMID 27481073)
